A compound

## Properties
- Formula: C15H26O4
- Exact mass: 270.1831
- Mol weight: 270.36

## Reactions
- (10S)-Juvenile hormone III diol + H2O <=> this compound + Methanol (R08150, EC 3.1.1.59)
- Juvenile hormone III acid + H2O <=> this compound (R08152)

## Pathways
- Insect hormone biosynthesis (map00981)

The compound described above: (10S)-Juvenile hormone III acid diol
KEGG compound C16506

## Cross-references
- PubChem: 47205802
- ChEBI: 80538
- J-GLOBAL: J2.802.895D
